RHEA:18349: aspartate--tRNA(Asn) ligase (part 1 of 2)

Enzyme classification: EC 6.1.1.23, aspartate--tRNA(Asn) ligase
Equation: tRNA(Asx) + L-aspartate + ATP = L-aspartyl-tRNA(Asx) + AMP + diphosphate
Left side:
- tRNA(Asx): GENERIC:9710; reactive part AMP 3'-end residue (CHEBI:78442)
- L-aspartate [L-aspartate(1−)]: CHEBI:29991; formula C4H6NO4, charge -1; SMILES [NH3+][C@@H](CC(=O)[O-])C(=O)[O-]
- ATP [ATP(4−)]: CHEBI:30616; formula C10H12N5O13P3, charge -4; SMILES Nc1ncnc2c1ncn2[C@@H]1O[C@H](COP(=O)([O-])OP(=O)([O-])OP(=O)([O-])[O-])[C@@H](O)[C@H]1O
Right side:
- L-aspartyl-tRNA(Asx): GENERIC:9711; reactive part 3'-O-adenylyl -L-aspartate group (CHEBI:78516)
- AMP [adenosine 5'-monophosphate(2−)]: CHEBI:456215; formula C10H12N5O7P, charge -2; SMILES Nc1ncnc2c1ncn2[C@@H]1O[C@H](COP(=O)([O-])[O-])[C@@H](O)[C@H]1O
- diphosphate [diphosphate(3−)]: CHEBI:33019; formula HO7P2, charge -3; SMILES O=P([O-])([O-])OP(=O)([O-])O
Reaction SMILES (left to right): *P(=O)([O-])OC[C@H]1O[C@@H](N2C=NC3=C(N)N=CN=C32)[C@H](O)[C@@H]1O.[NH3+][C@@H](CC(=O)[O-])C(=O)[O-].NC1=NC=NC2=C1N=CN2[C@@H]1O[C@H](COP(=O)([O-])OP(=O)([O-])OP(=O)([O-])[O-])[C@@H](O)[C@H]1O>>*P(=O)([O-])OC[C@H]1O[C@@H](N2C=NC3=C2N=CN=C3N)[C@H](O)[C@@H]1OC(=O)[C@@H]([NH3+])CC(=O)[O-].NC1=NC=NC2=C1N=CN2[C@@H]1O[C@H](COP(=O)([O-])[O-])[C@@H](O)[C@H]1O.O=P([O-])([O-])OP(=O)([O-])O
Status: approved, chemically balanced.
Gene Ontology function: GO:0050560 aspartate-tRNA(Asn) ligase activity
Cross-references: MetaCyc 6.1.1.23-RXN; KEGG R03647; KEGG R05577
General form of 2 reaction(s):
- tRNA(Asn) + L-asparagine + ATP = L-asparaginyl-tRNA(Asn) + AMP + diphosphate + H(+) (RHEA:11180)
- tRNA(Asp) + L-aspartate + ATP = L-aspartyl-tRNA(Asp) + AMP + diphosphate (RHEA:19649)

Enzymes curated in Swiss-Prot (437 proteins, 436 organisms):
- Chlamydia trachomatis serovar D (strain ATCC VR-885 / DSM 19411 / UW-3/Cx): aspS, Aspartate--tRNA(Asp/Asn) ligase (O84546; experimental; PMID:11585842)
- Deinococcus radiodurans (strain ATCC 13939 / DSM 20539 / JCM 16871 / CCUG 27074 / LMG 4051 / NBRC 15346 / NCIMB 9279 / VKM B-1422 / R1): aspS2, Aspartate--tRNA(Asp/Asn) ligase (Q9RVH4; experimental; PMID:15781458)
- Halobacterium salinarum (strain ATCC 700922 / JCM 11081 / NRC-1) (Halobacterium halobium): aspS, Aspartate--tRNA(Asp/Asn) ligase (O07683; experimental; PMID:17114946)
- Helicobacter pylori (strain ATCC 700392 / 26695) (Campylobacter pylori): aspS, Aspartate--tRNA(Asp/Asn) ligase (P56459; experimental; PMID:16800632)
- Pseudomonas aeruginosa (strain ATCC 15692 / DSM 22644 / CIP 104116 / JCM 14847 / LMG 12228 / 1C / PRS 101 / PAO1): aspS, Aspartate--tRNA(Asp/Asn) ligase (Q51422; experimental; PMID:16352843)
- Thermus thermophilus (strain ATCC 27634 / DSM 579 / HB8): aspS2, Aspartate--tRNA(Asp/Asn) ligase (Q5SIC2; experimental; PMID:10727213, PMID:9220965)
- Acaryochloris marina (strain MBIC 11017): aspS, Aspartate--tRNA(Asp/Asn) ligase (B0CF01; by sequence model)
- Acidiphilium cryptum (strain JF-5): aspS, Aspartate--tRNA(Asp/Asn) ligase (A5G126; by sequence model)
- Acidithiobacillus ferrooxidans (strain ATCC 23270 / DSM 14882 / CIP 104768 / NCIMB 8455) (Ferrobacillus ferrooxidans (strain ATCC 23270)): aspS, Aspartate--tRNA(Asp/Asn) ligase (B7J3F7; by sequence model)
- Acidithiobacillus ferrooxidans (strain ATCC 53993 / BNL-5-31) (Leptospirillum ferrooxidans (ATCC 53993)): aspS, Aspartate--tRNA(Asp/Asn) ligase (B5EJL3; by sequence model)
- Acidobacterium capsulatum (strain ATCC 51196 / DSM 11244 / BCRC 80197 / JCM 7670 / NBRC 15755 / NCIMB 13165 / 161): aspS, Aspartate--tRNA(Asp/Asn) ligase (C1FAE8; by sequence model)
- Acidothermus cellulolyticus (strain ATCC 43068 / DSM 8971 / 11B): aspS, Aspartate--tRNA(Asp/Asn) ligase (A0LUJ6; by sequence model)
- Acidovorax ebreus (strain TPSY) (Diaphorobacter sp. (strain TPSY)): aspS, Aspartate--tRNA(Asp/Asn) ligase (B9ME28; by sequence model)
- Acidovorax sp. (strain JS42): aspS, Aspartate--tRNA(Asp/Asn) ligase (A1W4E1; by sequence model)
- Acinetobacter baumannii (strain AB0057): aspS, Aspartate--tRNA(Asp/Asn) ligase (B7I8M5; by sequence model)
- Acinetobacter baumannii (strain AB307-0294): aspS, Aspartate--tRNA(Asp/Asn) ligase (B7GWN1; by sequence model)
- Acinetobacter baumannii (strain ACICU): aspS, Aspartate--tRNA(Asp/Asn) ligase (B2HYL7; by sequence model)
- Acinetobacter baumannii (strain ATCC 17978 / DSM 105126 / CIP 53.77 / LMG 1025 / NCDC KC755 / 5377): aspS, Aspartate--tRNA(Asp/Asn) ligase (A3M8Q6; by sequence model)
- Acinetobacter baumannii (strain AYE): aspS, Aspartate--tRNA(Asp/Asn) ligase (B0V550; by sequence model)
- Acinetobacter baumannii (strain SDF): aspS, Aspartate--tRNA(Asp/Asn) ligase (B0VRC7; by sequence model)
- Acinetobacter baylyi (strain ATCC 33305 / BD413 / ADP1): aspS, Aspartate--tRNA(Asp/Asn) ligase (Q6FEH6; by sequence model)
- Aeropyrum pernix (strain ATCC 700893 / DSM 11879 / JCM 9820 / NBRC 100138 / K1): aspS, Aspartate--tRNA(Asp/Asn) ligase (Q9Y9U7)
- Afipia carboxidovorans (strain ATCC 49405 / DSM 1227 / KCTC 32145 / OM5) (Oligotropha carboxidovorans): aspS, Aspartate--tRNA(Asp/Asn) ligase (B6JGJ7; by sequence model)
- Agrobacterium fabrum (strain C58 / ATCC 33970) (Agrobacterium tumefaciens (strain C58)): aspS, Aspartate--tRNA(Asp/Asn) ligase (Q8UG87; by sequence model)
- Albidiferax ferrireducens (strain ATCC BAA-621 / DSM 15236 / T118) (Rhodoferax ferrireducens): aspS, Aspartate--tRNA(Asp/Asn) ligase (Q21YX2; by sequence model)
- Alcanivorax borkumensis (strain ATCC 700651 / DSM 11573 / NCIMB 13689 / SK2): aspS, Aspartate--tRNA(Asp/Asn) ligase (Q0VRK1; by sequence model)
- Aliarcobacter butzleri (strain RM4018) (Arcobacter butzleri): aspS, Aspartate--tRNA(Asp/Asn) ligase (A8ESW7; by sequence model)
- Alkalilimnicola ehrlichii (strain ATCC BAA-1101 / DSM 17681 / MLHE-1): aspS, Aspartate--tRNA(Asp/Asn) ligase (Q0A582; by sequence model)
- Anaeromyxobacter dehalogenans (strain 2CP-C): aspS, Aspartate--tRNA(Asp/Asn) ligase (Q2IKX7; by sequence model)
- Anaeromyxobacter dehalogenans (strain ATCC BAA-258 / DSM 21875 / 2CP-1): aspS, Aspartate--tRNA(Asp/Asn) ligase (B8JH60; by sequence model)
- Anaeromyxobacter sp. (strain K): aspS, Aspartate--tRNA(Asp/Asn) ligase (B4UIE3; by sequence model)
- Anaplasma marginale (strain Florida): aspS, Aspartate--tRNA(Asp/Asn) ligase (B9KHS0; by sequence model)
- Anaplasma phagocytophilum (strain HZ): aspS, Aspartate--tRNA(Asp/Asn) ligase (Q2GLD8; by sequence model)
- Anoxybacillus flavithermus (strain DSM 21510 / WK1): aspS, Aspartate--tRNA(Asp/Asn) ligase (B7GFR1; by sequence model)
- Aquifex aeolicus (strain VF5): aspS, Aspartate--tRNA(Asp/Asn) ligase (O67589; by sequence model)
- Archaeoglobus fulgidus (strain ATCC 49558 / DSM 4304 / JCM 9628 / NBRC 100126 / VC-16): aspS, Aspartate--tRNA(Asp/Asn) ligase (O29342; by sequence model)
- Aromatoleum aromaticum (strain DSM 19018 / LMG 30748 / EbN1) (Azoarcus sp. (strain EbN1)): aspS, Aspartate--tRNA(Asp/Asn) ligase (Q5P280; by sequence model)
- Arthrobacter sp. (strain FB24): aspS, Aspartate--tRNA(Asp/Asn) ligase (A0JXA1; by sequence model)
- Azoarcus olearius: aspS, Aspartate--tRNA(Asp/Asn) ligase (A1KAJ9; by sequence model)
- Azorhizobium caulinodans (strain ATCC 43989 / DSM 5975 / JCM 20966 / LMG 6465 / NBRC 14845 / NCIMB 13405 / ORS 571): aspS, Aspartate--tRNA(Asp/Asn) ligase (A8IFX1; by sequence model)
- Azotobacter vinelandii (strain DJ / ATCC BAA-1303): aspS, Aspartate--tRNA(Asp/Asn) ligase (C1DRG2; by sequence model)
- Bacillus anthracis: aspS, Aspartate--tRNA(Asp/Asn) ligase (Q81LI7; by sequence model)
- Bacillus anthracis (strain A0248): aspS, Aspartate--tRNA(Asp/Asn) ligase (C3P990; by sequence model)
- Bacillus anthracis (strain CDC 684 / NRRL 3495): aspS, Aspartate--tRNA(Asp/Asn) ligase (C3L608; by sequence model)
- Bacillus cereus (strain 03BB102): aspS, Aspartate--tRNA(Asp/Asn) ligase (C1ESU7; by sequence model)
- Bacillus cereus (strain AH187): aspS, Aspartate--tRNA(Asp/Asn) ligase (B7HQG0; by sequence model)
- Bacillus cereus (strain AH820): aspS, Aspartate--tRNA(Asp/Asn) ligase (B7JPY8; by sequence model)
- Bacillus cereus (strain ATCC 10987 / NRS 248): aspS, Aspartate--tRNA(Asp/Asn) ligase (Q730D1; by sequence model)
- Bacillus cereus (strain ATCC 14579 / DSM 31 / CCUG 7414 / JCM 2152 / NBRC 15305 / NCIMB 9373 / NCTC 2599 / NRRL B-3711): aspS, Aspartate--tRNA(Asp/Asn) ligase (Q817X8; by sequence model)
- Bacillus cereus (strain B4264): aspS, Aspartate--tRNA(Asp/Asn) ligase (B7HE37; by sequence model)
- Bacillus cereus (strain G9842): aspS, Aspartate--tRNA(Asp/Asn) ligase (B7IIR4; by sequence model)
- Bacillus cereus (strain Q1): aspS, Aspartate--tRNA(Asp/Asn) ligase (B9IYX5; by sequence model)
- Bacillus cereus (strain ZK / E33L): aspS, Aspartate--tRNA(Asp/Asn) ligase (Q634E3; by sequence model)
- Bacillus cytotoxicus (strain DSM 22905 / CIP 110041 / 391-98 / NVH 391-98): aspS, Aspartate--tRNA(Asp/Asn) ligase (A7GT84; by sequence model)
- Bacillus mycoides (strain KBAB4) (Bacillus weihenstephanensis): aspS, Aspartate--tRNA(Asp/Asn) ligase (A9VIM8; by sequence model)
- Bacillus subtilis (strain 168): aspS, Aspartate--tRNA(Asp/Asn) ligase (O32038; by sequence model)
- Bacillus thuringiensis (strain Al Hakam): aspS, Aspartate--tRNA(Asp/Asn) ligase (A0RJ11; by sequence model)
- Bacillus thuringiensis subsp. konkukian (strain 97-27): aspS, Aspartate--tRNA(Asp/Asn) ligase (Q6HDC3; by sequence model)
- Bacillus velezensis (strain DSM 23117 / BGSC 10A6 / LMG 26770 / FZB42) (Bacillus amyloliquefaciens subsp. plantarum): aspS, Aspartate--tRNA(Asp/Asn) ligase (A7Z750; by sequence model)
- Bartonella bacilliformis (strain ATCC 35685 / KC583 / Herrer 020/F12,63): aspS, Aspartate--tRNA(Asp/Asn) ligase (A1UT52; by sequence model)
- Bartonella henselae (strain ATCC 49882 / DSM 28221 / CCUG 30454 / Houston 1) (Rochalimaea henselae): aspS, Aspartate--tRNA(Asp/Asn) ligase (Q6G330; by sequence model)
- Bartonella quintana (strain Toulouse) (Rochalimaea quintana): aspS, Aspartate--tRNA(Asp/Asn) ligase (Q6FZI4; by sequence model)
- Bartonella tribocorum (strain DSM 28219 / CCUG 45778 / CIP 105476 / IBS 506): aspS, Aspartate--tRNA(Asp/Asn) ligase (A9IVI2; by sequence model)
- Bdellovibrio bacteriovorus (strain ATCC 15356 / DSM 50701 / NCIMB 9529 / HD100): aspS, Aspartate--tRNA(Asp/Asn) ligase (Q6MI59; by sequence model)
- Beijerinckia indica subsp. indica (strain ATCC 9039 / DSM 1715 / NCIMB 8712): aspS, Aspartate--tRNA(Asp/Asn) ligase (B2IKA4; by sequence model)
- Beutenbergia cavernae (strain ATCC BAA-8 / DSM 12333 / CCUG 43141 / JCM 11478 / NBRC 16432 / NCIMB 13614 / HKI 0122): aspS, Aspartate--tRNA(Asp/Asn) ligase (C5C5S1; by sequence model)
- Bifidobacterium longum (strain DJO10A): aspS, Aspartate--tRNA(Asp/Asn) ligase (B3DPM0; by sequence model)
- Bifidobacterium longum (strain NCC 2705): aspS, Aspartate--tRNA(Asp/Asn) ligase (Q8G863; by sequence model)
- Bifidobacterium longum subsp. infantis (strain ATCC 15697 / DSM 20088 / JCM 1222 / NCTC 11817 / S12): aspS, Aspartate--tRNA(Asp/Asn) ligase (B7GPT0; by sequence model)
- Bordetella avium (strain 197N): aspS, Aspartate--tRNA(Asp/Asn) ligase (Q2L1K6; by sequence model)
- Bordetella bronchiseptica (strain ATCC BAA-588 / NCTC 13252 / RB50) (Alcaligenes bronchisepticus): aspS, Aspartate--tRNA(Asp/Asn) ligase (Q7WR42; by sequence model)
- Bordetella parapertussis (strain 12822 / ATCC BAA-587 / NCTC 13253): aspS, Aspartate--tRNA(Asp/Asn) ligase (Q7W275; by sequence model)
- Bordetella pertussis (strain Tohama I / ATCC BAA-589 / NCTC 13251): aspS, Aspartate--tRNA(Asp/Asn) ligase (Q7W001; by sequence model)
- Bordetella petrii (strain ATCC BAA-461 / DSM 12804 / CCUG 43448 / CIP 107267 / Se-1111R): aspS, Aspartate--tRNA(Asp/Asn) ligase (A9IHE2; by sequence model)
- Borrelia duttonii (strain Ly): aspS, Aspartate--tRNA(Asp/Asn) ligase (B5RM04; by sequence model)
- Borrelia garinii subsp. bavariensis (strain ATCC BAA-2496 / DSM 23469 / PBi) (Borreliella bavariensis): aspS, Aspartate--tRNA(Asp/Asn) ligase (Q661H4; by sequence model)
- Borrelia hermsii (strain HS1 / DAH): aspS, Aspartate--tRNA(Asp/Asn) ligase (B2S0F0; by sequence model)
- Borrelia recurrentis (strain A1): aspS, Aspartate--tRNA(Asp/Asn) ligase (B5RRQ0; by sequence model)
- Borrelia turicatae (strain 91E135): aspS, Aspartate--tRNA(Asp/Asn) ligase (A1QZN3; by sequence model)
- Borreliella afzelii (strain PKo) (Borrelia afzelii): aspS, Aspartate--tRNA(Asp/Asn) ligase (Q0SN63; by sequence model)
- Borreliella burgdorferi (strain ATCC 35210 / DSM 4680 / CIP 102532 / B31) (Borrelia burgdorferi): aspS, Aspartate--tRNA(Asp/Asn) ligase (O51402; by sequence model)
- Borreliella burgdorferi (strain ZS7) (Borrelia burgdorferi): aspS, Aspartate--tRNA(Asp/Asn) ligase (B7J213; by sequence model)
- Brachyspira hyodysenteriae (strain ATCC 49526 / WA1): aspS, Aspartate--tRNA(Asp/Asn) ligase (C0R2C9; by sequence model)
- Bradyrhizobium diazoefficiens (strain JCM 10833 / BCRC 13528 / IAM 13628 / NBRC 14792 / USDA 110): aspS, Aspartate--tRNA(Asp/Asn) ligase (Q89MP9; by sequence model)
- Bradyrhizobium sp. (strain BTAi1 / ATCC BAA-1182): aspS, Aspartate--tRNA(Asp/Asn) ligase (A5EIE6; by sequence model)
- Bradyrhizobium sp. (strain ORS 278): aspS, Aspartate--tRNA(Asp/Asn) ligase (A4YTC4; by sequence model)
- Brucella abortus (strain 2308): aspS, Aspartate--tRNA(Asp/Asn) ligase (Q2YNA7; by sequence model)
- Brucella abortus (strain S19): aspS, Aspartate--tRNA(Asp/Asn) ligase (B2S501; by sequence model)
- Brucella abortus biovar 1 (strain 9-941): aspS, Aspartate--tRNA(Asp/Asn) ligase (Q57DZ8; by sequence model)
- Brucella anthropi (strain ATCC 49188 / DSM 6882 / CCUG 24695 / JCM 21032 / LMG 3331 / NBRC 15819 / NCTC 12168 / Alc 37) (Ochrobactrum anthropi): aspS, Aspartate--tRNA(Asp/Asn) ligase (A6X200; by sequence model)
- Brucella canis (strain ATCC 23365 / NCTC 10854 / RM-666): aspS, Aspartate--tRNA(Asp/Asn) ligase (A9MAD3; by sequence model)
- Brucella melitensis biotype 1 (strain ATCC 23456 / CCUG 17765 / NCTC 10094 / 16M): aspS, Aspartate--tRNA(Asp/Asn) ligase (P67012; by sequence model)
- Brucella melitensis biotype 2 (strain ATCC 23457): aspS, Aspartate--tRNA(Asp/Asn) ligase (C0RI89; by sequence model)
- Brucella ovis (strain ATCC 25840 / 63/290 / NCTC 10512): aspS, Aspartate--tRNA(Asp/Asn) ligase (A5VPT5; by sequence model)
- Brucella suis (strain ATCC 23445 / NCTC 10510): aspS, Aspartate--tRNA(Asp/Asn) ligase (B0CL77; by sequence model)
- Brucella suis biovar 1 (strain 1330): aspS, Aspartate--tRNA(Asp/Asn) ligase (P67013; by sequence model)
- Burkholderia ambifaria (strain ATCC BAA-244 / DSM 16087 / CCUG 44356 / LMG 19182 / AMMD) (Burkholderia cepacia (strain AMMD)): aspS, Aspartate--tRNA(Asp/Asn) ligase (Q0BBZ1; by sequence model)
- Burkholderia ambifaria (strain MC40-6): aspS, Aspartate--tRNA(Asp/Asn) ligase (B1YWF2; by sequence model)
- Burkholderia cenocepacia (strain ATCC BAA-245 / DSM 16553 / LMG 16656 / NCTC 13227 / J2315 / CF5610) (Burkholderia cepacia (strain J2315)): aspS, Aspartate--tRNA(Asp/Asn) ligase (B4EBD1; by sequence model)
- Burkholderia cenocepacia (strain HI2424): aspS, Aspartate--tRNA(Asp/Asn) ligase (A0KAE8; by sequence model)
- Burkholderia lata (strain ATCC 17760 / DSM 23089 / LMG 22485 / NCIMB 9086 / R18194 / 383): aspS, Aspartate--tRNA(Asp/Asn) ligase (Q39D20; by sequence model)
- Burkholderia mallei (strain ATCC 23344): aspS, Aspartate--tRNA(Asp/Asn) ligase (Q62MP0; by sequence model)
- Burkholderia mallei (strain NCTC 10229): aspS, Aspartate--tRNA(Asp/Asn) ligase (A2S8L9; by sequence model)
- Burkholderia mallei (strain NCTC 10247): aspS, Aspartate--tRNA(Asp/Asn) ligase (A3MNU6; by sequence model)
- Burkholderia mallei (strain SAVP1): aspS, Aspartate--tRNA(Asp/Asn) ligase (A1V745; by sequence model)
- Burkholderia multivorans (strain ATCC 17616 / 249): aspS, Aspartate--tRNA(Asp/Asn) ligase (A9AFC7; by sequence model)
- Burkholderia orbicola (strain AU 1054): aspS, Aspartate--tRNA(Asp/Asn) ligase (Q1BTP1; by sequence model)
- Burkholderia orbicola (strain MC0-3): aspS, Aspartate--tRNA(Asp/Asn) ligase (B1JYI9; by sequence model)
- Burkholderia pseudomallei (strain 1106a): aspS, Aspartate--tRNA(Asp/Asn) ligase (A3NRK2; by sequence model)
- Burkholderia pseudomallei (strain 1710b): aspS, Aspartate--tRNA(Asp/Asn) ligase (Q3JVY8; by sequence model)
- Burkholderia pseudomallei (strain 668): aspS, Aspartate--tRNA(Asp/Asn) ligase (A3N5V6; by sequence model)
- Burkholderia pseudomallei (strain K96243): aspS, Aspartate--tRNA(Asp/Asn) ligase (Q63X93; by sequence model)
- Burkholderia thailandensis (strain ATCC 700388 / DSM 13276 / CCUG 48851 / CIP 106301 / E264): aspS, Aspartate--tRNA(Asp/Asn) ligase (Q2T132; by sequence model)
- Burkholderia vietnamiensis (strain G4 / LMG 22486) (Burkholderia cepacia (strain R1808)): aspS, Aspartate--tRNA(Asp/Asn) ligase (A4JHR9; by sequence model)
- Caldanaerobacter subterraneus subsp. tengcongensis (strain DSM 15242 / JCM 11007 / NBRC 100824 / MB4) (Thermoanaerobacter tengcongensis): aspS, Aspartate--tRNA(Asp/Asn) ligase (Q8RAI7; by sequence model)
- Campylobacter concisus (strain 13826): aspS, Aspartate--tRNA(Asp/Asn) ligase (A7ZEH3; by sequence model)
- Campylobacter fetus subsp. fetus (strain 82-40): aspS, Aspartate--tRNA(Asp/Asn) ligase (A0RQ71; by sequence model)
- Campylobacter hominis (strain ATCC BAA-381 / DSM 21671 / CCUG 45161 / LMG 19568 / NCTC 13146 / CH001A): aspS, Aspartate--tRNA(Asp/Asn) ligase (A7I058; by sequence model)
- Campylobacter jejuni (strain RM1221): aspS, Aspartate--tRNA(Asp/Asn) ligase (Q5HVD1; by sequence model)
- Campylobacter jejuni subsp. doylei (strain ATCC BAA-1458 / RM4099 / 269.97): aspS, Aspartate--tRNA(Asp/Asn) ligase (A7H4H2; by sequence model)
- Campylobacter jejuni subsp. jejuni serotype O:2 (strain ATCC 700819 / NCTC 11168): aspS, Aspartate--tRNA(Asp/Asn) ligase (Q9PHM7; by sequence model)
- Campylobacter jejuni subsp. jejuni serotype O:23/36 (strain 81-176): aspS, Aspartate--tRNA(Asp/Asn) ligase (A1VZ00; by sequence model)
- Campylobacter jejuni subsp. jejuni serotype O:6 (strain 81116 / NCTC 11828): aspS, Aspartate--tRNA(Asp/Asn) ligase (A8FL61; by sequence model)
- Carboxydothermus hydrogenoformans (strain ATCC BAA-161 / DSM 6008 / Z-2901): aspS, Aspartate--tRNA(Asp/Asn) ligase (Q3AA17; by sequence model)
- Caulobacter sp. (strain K31): aspS, Aspartate--tRNA(Asp/Asn) ligase (B0SWQ6; by sequence model)
- Caulobacter vibrioides (strain ATCC 19089 / CIP 103742 / CB 15) (Caulobacter crescentus): aspS, Aspartate--tRNA(Asp/Asn) ligase (Q9A734; by sequence model)
- Cellvibrio japonicus (strain Ueda107) (Pseudomonas fluorescens subsp. cellulosa): aspS, Aspartate--tRNA(Asp/Asn) ligase (B3PB55; by sequence model)
- Cereibacter sphaeroides (strain ATCC 17023 / DSM 158 / JCM 6121 / CCUG 31486 / LMG 2827 / NBRC 12203 / NCIMB 8253 / ATH 2.4.1.) (Rhodobacter sphaeroides): aspS, Aspartate--tRNA(Asp/Asn) ligase (Q3IZP1; by sequence model)
- Cereibacter sphaeroides (strain ATCC 17025 / ATH 2.4.3) (Rhodobacter sphaeroides): aspS, Aspartate--tRNA(Asp/Asn) ligase (A4WPF7; by sequence model)
- Cereibacter sphaeroides (strain ATCC 17029 / ATH 2.4.9) (Rhodobacter sphaeroides): aspS, Aspartate--tRNA(Asp/Asn) ligase (A3PMK8; by sequence model)
- Cereibacter sphaeroides (strain KD131 / KCTC 12085) (Rhodobacter sphaeroides): aspS, Aspartate--tRNA(Asp/Asn) ligase (B9KME7; by sequence model)
- Chelativorans sp. (strain BNC1): aspS, Aspartate--tRNA(Asp/Asn) ligase (Q11JA7; by sequence model)
- Chlamydia abortus (strain DSM 27085 / S26/3) (Chlamydophila abortus): aspS, Aspartate--tRNA(Asp/Asn) ligase (Q5L734; by sequence model)
- Chlamydia caviae (strain ATCC VR-813 / DSM 19441 / 03DC25 / GPIC) (Chlamydophila caviae): aspS, Aspartate--tRNA(Asp/Asn) ligase (Q46175; by sequence model)
- Chlamydia muridarum (strain MoPn / Nigg): aspS, Aspartate--tRNA(Asp/Asn) ligase (Q9PJK0; by sequence model)
- Chlamydia pneumoniae (Chlamydophila pneumoniae): aspS, Aspartate--tRNA(Asp/Asn) ligase (Q9Z7P2; by sequence model)
- Chlamydia trachomatis serovar A (strain ATCC VR-571B / DSM 19440 / HAR-13): aspS, Aspartate--tRNA(Asp/Asn) ligase (Q3KLF5; by sequence model)
- Chlamydia trachomatis serovar L2 (strain ATCC VR-902B / DSM 19102 / 434/Bu): aspS, Aspartate--tRNA(Asp/Asn) ligase (B0B8B6; by sequence model)
- Chlamydia trachomatis serovar L2b (strain UCH-1/proctitis): aspS, Aspartate--tRNA(Asp/Asn) ligase (B0B9Z5; by sequence model)
- Chlorobaculum parvum (strain DSM 263 / NCIMB 8327) (Chlorobium vibrioforme subsp. thiosulfatophilum): aspS, Aspartate--tRNA(Asp/Asn) ligase (B3QP90; by sequence model)
- Chlorobaculum tepidum (strain ATCC 49652 / DSM 12025 / NBRC 103806 / TLS) (Chlorobium tepidum): aspS, Aspartate--tRNA(Asp/Asn) ligase (Q8KCT7; by sequence model)
- Chlorobium chlorochromatii (strain CaD3): aspS, Aspartate--tRNA(Asp/Asn) ligase (Q3AS30; by sequence model)
- Chlorobium limicola (strain DSM 245 / NBRC 103803 / 6330): aspS, Aspartate--tRNA(Asp/Asn) ligase (B3EDE5; by sequence model)
- Chlorobium luteolum (strain DSM 273 / BCRC 81028 / 2530) (Pelodictyon luteolum): aspS, Aspartate--tRNA(Asp/Asn) ligase (Q3B3A1; by sequence model)
- Chlorobium phaeobacteroides (strain BS1): aspS, Aspartate--tRNA(Asp/Asn) ligase (B3EQ26; by sequence model)
- Chlorobium phaeobacteroides (strain DSM 266 / SMG 266 / 2430): aspS, Aspartate--tRNA(Asp/Asn) ligase (A1BGZ4; by sequence model)
- Chlorobium phaeovibrioides (strain DSM 265 / 1930) (Prosthecochloris vibrioformis (strain DSM 265)): aspS, Aspartate--tRNA(Asp/Asn) ligase (A4SF07; by sequence model)
- Chloroflexus aggregans (strain MD-66 / DSM 9485): aspS, Aspartate--tRNA(Asp/Asn) ligase (B8G6W9; by sequence model)
- Chloroflexus aurantiacus (strain ATCC 29364 / DSM 637 / Y-400-fl): aspS, Aspartate--tRNA(Asp/Asn) ligase (B9LJ78; by sequence model)
- Chloroflexus aurantiacus (strain ATCC 29366 / DSM 635 / J-10-fl): aspS, Aspartate--tRNA(Asp/Asn) ligase (A9WGJ7; by sequence model)
- Chromobacterium violaceum (strain ATCC 12472 / DSM 30191 / JCM 1249 / CCUG 213 / NBRC 12614 / NCIMB 9131 / NCTC 9757 / MK): aspS, Aspartate--tRNA(Asp/Asn) ligase (Q7NRP0; by sequence model)
- Chromohalobacter israelensis (strain ATCC BAA-138 / DSM 3043 / CIP 106854 / NCIMB 13768 / 1H11) (Chromohalobacter salexigens): aspS, Aspartate--tRNA(Asp/Asn) ligase (Q1QWG2; by sequence model)
- Citrifermentans bemidjiense (strain ATCC BAA-1014 / DSM 16622 / JCM 12645 / Bem) (Geobacter bemidjiensis): aspS, Aspartate--tRNA(Asp/Asn) ligase (B5EIV1; by sequence model)
- Colwellia psychrerythraea (strain 34H / ATCC BAA-681) (Vibrio psychroerythus): aspS, Aspartate--tRNA(Asp/Asn) ligase (Q483C7; by sequence model)
- Corynebacterium aurimucosum (strain ATCC 700975 / DSM 44827 / CIP 107346 / CN-1) (Corynebacterium nigricans): aspS, Aspartate--tRNA(Asp/Asn) ligase (C3PGN5; by sequence model)
- Corynebacterium diphtheriae (strain ATCC 700971 / NCTC 13129 / Biotype gravis): aspS, Aspartate--tRNA(Asp/Asn) ligase (Q6NGZ4; by sequence model)
- Corynebacterium efficiens (strain DSM 44549 / YS-314 / AJ 12310 / JCM 11189 / NBRC 100395): aspS, Aspartate--tRNA(Asp/Asn) ligase (Q8FT19; by sequence model)
- Corynebacterium glutamicum (strain ATCC 13032 / DSM 20300 / JCM 1318 / BCRC 11384 / CCUG 27702 / LMG 3730 / NBRC 12168 / NCIMB 10025 / NRRL B-2784 / 534): aspS, Aspartate--tRNA(Asp/Asn) ligase (Q8NQ19; by sequence model)
- Corynebacterium glutamicum (strain R): aspS, Aspartate--tRNA(Asp/Asn) ligase (A4QEL0; by sequence model)
- Corynebacterium jeikeium (strain K411): aspS, Aspartate--tRNA(Asp/Asn) ligase (Q4JVF2; by sequence model)
- Corynebacterium kroppenstedtii (strain DSM 44385 / JCM 11950 / CIP 105744 / CCUG 35717): aspS, Aspartate--tRNA(Asp/Asn) ligase (C4LIW2; by sequence model)
- Corynebacterium urealyticum (strain ATCC 43042 / DSM 7109): aspS, Aspartate--tRNA(Asp/Asn) ligase (B1VDL1; by sequence model)
- Coxiella burnetii (strain Dugway 5J108-111): aspS, Aspartate--tRNA(Asp/Asn) ligase (A9KF44; by sequence model)
- Coxiella burnetii (strain RSA 331 / Henzerling II): aspS, Aspartate--tRNA(Asp/Asn) ligase (A9N999; by sequence model)
- Coxiella burnetii (strain RSA 493 / Nine Mile phase I): aspS, Aspartate--tRNA(Asp/Asn) ligase (Q83BE5; by sequence model)
- Crocosphaera subtropica (strain ATCC 51142 / BH68) (Cyanothece sp. (strain ATCC 51142)): aspS, Aspartate--tRNA(Asp/Asn) ligase (B1WRQ9; by sequence model)
- Cupriavidus metallidurans (strain ATCC 43123 / DSM 2839 / NBRC 102507 / CH34) (Ralstonia metallidurans): aspS, Aspartate--tRNA(Asp/Asn) ligase (Q1LRG2; by sequence model)
- Cupriavidus necator (strain ATCC 17699 / DSM 428 / KCTC 22496 / NCIMB 10442 / H16 / Stanier 337) (Ralstonia eutropha): aspS, Aspartate--tRNA(Asp/Asn) ligase (Q0KEG8; by sequence model)
- Cupriavidus pinatubonensis (strain JMP 134 / LMG 1197) (Cupriavidus necator (strain JMP 134)): aspS, Aspartate--tRNA(Asp/Asn) ligase (Q475W2; by sequence model)
- Cupriavidus taiwanensis (strain DSM 17343 / BCRC 17206 / CCUG 44338 / CIP 107171 / LMG 19424 / R1) (Ralstonia taiwanensis (strain LMG 19424)): aspS, Aspartate--tRNA(Asp/Asn) ligase (B2AH15; by sequence model)
- Cutibacterium acnes (strain DSM 16379 / KPA171202) (Propionibacterium acnes): aspS, Aspartate--tRNA(Asp/Asn) ligase (Q6A8J1; by sequence model)
- Cyanothece sp. (strain PCC 7425 / ATCC 29141): aspS, Aspartate--tRNA(Asp/Asn) ligase (B8HXQ8; by sequence model)
- Dechloromonas aromatica (strain RCB): aspS, Aspartate--tRNA(Asp/Asn) ligase (Q47IE0; by sequence model)
- Dehalococcoides mccartyi (strain ATCC BAA-2100 / JCM 16839 / KCTC 5957 / BAV1): aspS, Aspartate--tRNA(Asp/Asn) ligase (A5FRE3; by sequence model)
- Dehalococcoides mccartyi (strain ATCC BAA-2266 / KCTC 15142 / 195) (Dehalococcoides ethenogenes (strain 195)): aspS, Aspartate--tRNA(Asp/Asn) ligase (Q3Z8K0; by sequence model)
- Dehalococcoides mccartyi (strain CBDB1): aspS, Aspartate--tRNA(Asp/Asn) ligase (Q3ZX84; by sequence model)
- Delftia acidovorans (strain DSM 14801 / SPH-1): aspS, Aspartate--tRNA(Asp/Asn) ligase (A9BP37; by sequence model)
- Desulfatibacillum aliphaticivorans: aspS, Aspartate--tRNA(Asp/Asn) ligase (B8FKS6; by sequence model)
- Desulforamulus reducens (strain ATCC BAA-1160 / DSM 100696 / MI-1) (Desulfotomaculum reducens): aspS, Aspartate--tRNA(Asp/Asn) ligase (A4J2J2; by sequence model)
- Desulforapulum autotrophicum (strain ATCC 43914 / DSM 3382 / VKM B-1955 / HRM2) (Desulfobacterium autotrophicum): aspS, Aspartate--tRNA(Asp/Asn) ligase (C0QFI1; by sequence model)
- Desulfosudis oleivorans (strain DSM 6200 / JCM 39069 / Hxd3) (Desulfococcus oleovorans): aspS, Aspartate--tRNA(Asp/Asn) ligase (A8ZUR7; by sequence model)
- Desulfotalea psychrophila (strain LSv54 / DSM 12343): aspS, Aspartate--tRNA(Asp/Asn) ligase (Q6AQS4; by sequence model)
- Dictyoglomus thermophilum (strain ATCC 35947 / DSM 3960 / H-6-12): aspS, Aspartate--tRNA(Asp/Asn) ligase (B5YDT0; by sequence model)
- Dictyoglomus turgidum (strain DSM 6724 / Z-1310): aspS, Aspartate--tRNA(Asp/Asn) ligase (B8E1C0; by sequence model)
- Dinoroseobacter shibae (strain DSM 16493 / NCIMB 14021 / DFL 12): aspS, Aspartate--tRNA(Asp/Asn) ligase (A8LI32; by sequence model)
- Ectopseudomonas mendocina (strain ymp) (Pseudomonas mendocina): aspS, Aspartate--tRNA(Asp/Asn) ligase (A4XRR7; by sequence model)
- Ehrlichia canis (strain Jake): aspS, Aspartate--tRNA(Asp/Asn) ligase (Q3YRF1; by sequence model)
- Ehrlichia chaffeensis (strain ATCC CRL-10679 / Arkansas): aspS, Aspartate--tRNA(Asp/Asn) ligase (Q2GHC9; by sequence model)
- Ehrlichia ruminantium (strain Gardel): aspS, Aspartate--tRNA(Asp/Asn) ligase (Q5FG09; by sequence model)
- Ehrlichia ruminantium (strain Welgevonden): aspS, Aspartate--tRNA(Asp/Asn) ligase (Q5HAL5; by sequence model)
- Elusimicrobium minutum (strain Pei191): aspS, Aspartate--tRNA(Asp/Asn) ligase (B2KBB9; by sequence model)
- Endomicrobium trichonymphae: aspS, Aspartate--tRNA(Asp/Asn) ligase (B1GZY6; by sequence model)
- Erythrobacter litoralis (strain HTCC2594): aspS, Aspartate--tRNA(Asp/Asn) ligase (Q2NBQ6; by sequence model)
- Francisella philomiragia subsp. philomiragia (strain ATCC 25017 / CCUG 19701 / FSC 153 / O#319-036): aspS, Aspartate--tRNA(Asp/Asn) ligase (B0TW08; by sequence model)
- Francisella tularensis subsp. holarctica (strain FTNF002-00 / FTA): aspS, Aspartate--tRNA(Asp/Asn) ligase (A7N949; by sequence model)
- Francisella tularensis subsp. holarctica (strain LVS): aspS, Aspartate--tRNA(Asp/Asn) ligase (Q2A622; by sequence model)
- Francisella tularensis subsp. holarctica (strain OSU18): aspS, Aspartate--tRNA(Asp/Asn) ligase (Q0BPA2; by sequence model)
- Francisella tularensis subsp. tularensis (strain SCHU S4 / Schu 4): aspS, Aspartate--tRNA(Asp/Asn) ligase (Q5NIQ4; by sequence model)
- Francisella tularensis subsp. tularensis (strain WY96-3418): aspS, Aspartate--tRNA(Asp/Asn) ligase (A4J0C7; by sequence model)
- Geobacillus sp. (strain WCH70): aspS, Aspartate--tRNA(Asp/Asn) ligase (C5D509; by sequence model)
- Geobacter metallireducens (strain ATCC 53774 / DSM 7210 / GS-15): aspS, Aspartate--tRNA(Asp/Asn) ligase (Q39VY3; by sequence model)
- Geobacter sp. (strain M21): aspS, Aspartate--tRNA(Asp/Asn) ligase (C6E3W7; by sequence model)
- Geobacter sulfurreducens (strain ATCC 51573 / DSM 12127 / PCA): aspS, Aspartate--tRNA(Asp/Asn) ligase (Q74D56; by sequence model)
- Geotalea daltonii (strain DSM 22248 / JCM 15807 / FRC-32) (Geobacter daltonii): aspS, Aspartate--tRNA(Asp/Asn) ligase (B9M1C9; by sequence model)
- Geotalea uraniireducens (strain Rf4) (Geobacter uraniireducens): aspS, Aspartate--tRNA(Asp/Asn) ligase (A5G3L5; by sequence model)
- Gillisella ampelina (strain ATCC BAA-846 / DSM 112012 / S4) (Agrobacterium vitis): aspS, Aspartate--tRNA(Asp/Asn) ligase (B9JV61; by sequence model)
- Gloeobacter violaceus (strain ATCC 29082 / PCC 7421): aspS, Aspartate--tRNA(Asp/Asn) ligase (Q7NJA4; by sequence model)
- Gloeothece citriformis (strain PCC 7424) (Cyanothece sp. (strain PCC 7424)): aspS, Aspartate--tRNA(Asp/Asn) ligase (B7KB89; by sequence model)
- Gluconobacter oxydans (strain 621H) (Gluconobacter suboxydans): aspS, Aspartate--tRNA(Asp/Asn) ligase (Q5FQ60; by sequence model)
- Hahella chejuensis (strain KCTC 2396): aspS, Aspartate--tRNA(Asp/Asn) ligase (Q2SCK8; by sequence model)
- Haloarcula marismortui (strain ATCC 43049 / DSM 3752 / JCM 8966 / VKM B-1809) (Halobacterium marismortui): aspS, Aspartate--tRNA(Asp/Asn) ligase (Q5V1N2; by sequence model)
- Haloferax volcanii (Halobacterium volcanii): aspS, Aspartate--tRNA(Asp/Asn) ligase (O24822; by sequence model)
- Haloquadratum walsbyi (strain DSM 16790 / HBSQ001): aspS, Aspartate--tRNA(Asp/Asn) ligase (Q18KP5; by sequence model)
- Halothermothrix orenii (strain H 168 / OCM 544 / DSM 9562): aspS, Aspartate--tRNA(Asp/Asn) ligase (B8CXE5; by sequence model)
- Helicobacter acinonychis (strain Sheeba): aspS, Aspartate--tRNA(Asp/Asn) ligase (Q17XK9; by sequence model)
- Helicobacter hepaticus (strain ATCC 51449 / 3B1): aspS, Aspartate--tRNA(Asp/Asn) ligase (Q7VF76; by sequence model)
